Pathway figure: Novel Compound 1, 3-bis (3, 5-dichlorophenyl) urea Inhibits Lung Cancer Progression
Paper: Novel Compound 1, 3-bis (3, 5-dichlorophenyl) urea Inhibits Lung Cancer Progression. Sharad S Singhal, et al. Biochem Pharmacol. ;86(12):1664-1672. PMC4186798, F6
Possible Homo sapiens genes, matched automatically to the figure's text: CDH1, MTOR, BCL2, BAX, CCNB1, CDK4

Caption: Tumors up-regulate detoxification enzymes like GSTs, which play a vital role in buffering the toxic effects of oxidative-stress by catalyzing the glutathione-conjugation of the products of lipid peroxidation like 4-HNE in the initial step of mercapturic acid pathway (MAP). The anticancer compound COH-SR4 inhibits the GST activity resulting in decreased metabolic flux. This results in increased intracellular concentration of toxic products of lipid peroxidation. The efflux of glutathione-conjugates by RLIP76 is essential for the clathrin-dependent ligand-receptor endocytosis (CDE) and downstream activation of signaling cascades []. AMPK forms a critical node of transducing oxidant and energy deficiency signals in tumors. Also, the presence of oncogenes like KRAS G12V in lung cancers and suppression of energy sensor proteins like AMPK in spite of high AMP and low ATP levels as seen in tumors, in contrast to normal cells where AMPK is activated when AMP levels are high, together enhance the rate of proliferation and survival of lung cancer cells. Hence, the ability of COH-SR4 to regulate the critical nodes of lung cancer signaling downstream of oxidative-stress and CDE like levels of pACC, pTSC2, raptor, mTOR, p70S6K along with regulating the expression of fibronectin, vimentin, E-cadherin and Ki67, represents a promising spectrum of causes for the anti-cancer effects of COH-SR4. Green arrow: up-regulation following COH-SR4 treatment; Red arrow: down-regulation following COH-SR4 treatment; Blue arrow: normal signal transduction.
